CYFIP2 (cytoplasmic FMR1 interacting protein 2)
Signalling relations curated in SPIKE. Organism: Homo sapiens.

Interacts with: WASF1 [PMID 12181570]; WASF2 (IP) [PMID 15048123]; FXR2 (IP) [PMID 11438699, 16713569]; ABI3 (IP) [PMID 17101133]; FXR1 (Y2H) [PMID 11438699]; GAS7 [PMID 16055720]; ABI1 (IP) [PMID 15048123]; NCKAP1 [PMID 15048123]; FMR1 (Y2H) [PMID 11438699]